TNF-alpha induced complex I (TNF-alpha/TNFR1 TRAF2 RIPK1)
Signalling relations curated in SPIKE. Organism: Homo sapiens.
forms in response to ligand binding (TNFalpha) to TNFR1, recruits the IKK complex as a result of ubiquitination of Complex I by cIAP1 (BIRC2) and cIAP2 (BIRC3), leading to activation of NFkB.

- Complex with members: RIPK1, TNFRSF1A, TNF, TRADD, TRAF2
- Downstream: TNF-alpha induced complex I activates (+) MAP3K14 by physical interaction [Malhi 2008, PMID 18471544]